MNXR187784: reaction in the MetaNetX namespace

Reaction: H(+) + a (2R,3S,4S)-leucoanthocyanidin + NADPH = NADP(+) + CPD-10359 + H2O
Mass and charge balanced.
Compounds:
- H(+) (MNXM1; mnx:PROTON), H, charge 1, SMILES [H+]
- a (2R,3S,4S)-leucoanthocyanidin (MNXM738690; chebi:138176), C15H5O3*9, charge 0, SMILES [*]C1=C([*])C([*])=C([C@H]2OC3=C([*])C([*])=C([*])C([*])=C3[C@H](O)[C@@H]2O)C([*])=C1[*]
- NADPH (MNXM738702; chebi:57783), C21H26N7O17P3, charge -4, SMILES NC(=O)C1=CN([C@@H]2O[C@H](COP(=O)([O-])OP(=O)([O-])OC[C@H]3O[C@@H](N4C=NC5=C4N=CN=C5N)[C@H](OP(=O)([O-])[O-])[C@@H]3O)[C@@H](O)[C@H]2O)C=CC1
- NADP(+) (MNXM5; chebi:58349), C21H25N7O17P3, charge -3, SMILES NC(=O)C1=CC=C[N+]([C@@H]2O[C@H](COP(=O)([O-])OP(=O)([O-])OC[C@H]3O[C@@H](N4C=NC5=C4N=CN=C5N)[C@H](OP(=O)([O-])[O-])[C@@H]3O)[C@@H](O)[C@H]2O)=C1
- CPD-10359 (MNXM726729; seedM:cpd22650), C15H5O2*9, charge 0, SMILES [*]C1=C([*])C([*])=C([C@H]2OC3=C([*])C([*])=C([*])C([*])=C3C[C@@H]2O)C([*])=C1[*]
- H2O (WATER; mnx:WATER), H2O, charge 0, SMILES [H]O[H]

The same reaction in each source database:
- ModelSEED rxn48050: H2O + NADP + CPD-10359 = NADPH + H+ + CPD-11512
